RHEA:49444: 2-aminobenzoylacetyl-CoA thioesterase

Enzyme classification: EC 3.1.2.32, 2-aminobenzoylacetyl-CoA thioesterase
Equation: (2-aminobenzoyl)acetyl-CoA + H2O = (2-aminobenzoyl)acetate + CoA + H(+)
Left side:
- (2-aminobenzoyl)acetyl-CoA [2-aminobenzoylacetyl-CoA(4−)]: CHEBI:131447; formula C30H39N8O18P3S, charge -4; SMILES CC(C)(COP(=O)([O-])OP(=O)([O-])OC[C@H]1O[C@@H](n2cnc3c(N)ncnc32)[C@H](O)[C@@H]1OP(=O)([O-])[O-])[C@@H](O)C(=O)NCCC(=O)NCCSC(=O)CC(=O)c1ccccc1N
- H2O [water]: CHEBI:15377; formula H2O, charge 0; SMILES O
Right side:
- (2-aminobenzoyl)acetate [2-aminobenzoylacetate]: CHEBI:131446; formula C9H8NO3, charge -1; SMILES Nc1ccccc1C(=O)CC(=O)[O-]
- CoA [coenzyme A(4−)]: CHEBI:57287; formula C21H32N7O16P3S, charge -4; SMILES CC(C)(COP(=O)([O-])OP(=O)([O-])OC[C@H]1O[C@@H](n2cnc3c(N)ncnc32)[C@H](O)[C@@H]1OP(=O)([O-])[O-])[C@@H](O)C(=O)NCCC(=O)NCCS
- H(+) [hydron]: CHEBI:15378; formula H, charge 1; SMILES [H+]
Reaction SMILES (left to right): CC(C)(COP(=O)([O-])OP(=O)([O-])OC[C@H]1O[C@@H](N2C=NC3=C2N=CN=C3N)[C@H](O)[C@@H]1OP(=O)([O-])[O-])[C@@H](O)C(=O)NCCC(=O)NCCSC(=O)CC(=O)C1=CC=CC=C1N.[H]O[H]>>NC1=CC=CC=C1C(=O)CC(=O)[O-].CC(C)(COP(=O)([O-])OP(=O)([O-])OC[C@H]1O[C@@H](N2C=NC3=C2N=CN=C3N)[C@H](O)[C@@H]1OP(=O)([O-])[O-])[C@@H](O)C(=O)NCCC(=O)NCCS.[H+]
Status: approved, chemically balanced.
Gene Ontology function: GO:0016289 acyl-CoA hydrolase activity
Cross-references: MetaCyc RXN-17703; KEGG R11542
Specific form of: an acyl-CoA + H2O = a carboxylate + CoA + H(+) (RHEA:70423)

Enzymes curated in Swiss-Prot (1 proteins, 1 organisms):
- Pseudomonas aeruginosa (strain ATCC 15692 / DSM 22644 / CIP 104116 / JCM 14847 / LMG 12228 / 1C / PRS 101 / PAO1): pqsE, 2-aminobenzoylacetyl-CoA thioesterase (P20581; experimental; PMID:25960261, PMID:27082157)

Literature: PMID:19788310, PMID:25960261, PMID:27082157
